PTPRB abrogates ANGPT2-mediated activation of TIE2 signaling in blood vessel endothelial cells (Human)
GO-CAM causal activity model. Organism: Homo sapiens.

Activities:
1. transmembrane receptor protein tyrosine kinase inhibitor activity, enabled by PTPRB [direct assay: PMID 29358379]
   input: TEK [PMID 29358379]
   occurs in: plasma membrane (part of blood vessel endothelial cell) [PMID 22869525]
   part of: angiogenesis [PMID 19136612]
   removes input for (-) step 2 (ANGPT2 receptor ligand activity) [direct assay: PMID 29358379]

2. receptor ligand activity, enabled by ANGPT2 [direct assay: PMID 17054925]
   input: TEK [PMID 17054925]
   part of: Tie signaling pathway (part of angiogenesis) [PMID 15284220]

Gene products: ANGPT2, PTPRB, TEK